VIPR1: pathway-derived functional interactions
Reactome functional interaction network. Organism: Homo sapiens.

VIPR1 is acted on by [catalysis, same complex, shared input] GNAS, GNB1, GNG2.
VIPR1 is acted on by [catalysis, shared input] ADORA2B.
VIPR1 is acted on by [expression control] ATF1, NFKB1, TFAP2A.
VIPR1 is functionally linked, without direction, to [same complex, shared input] VIP.